(S)-cis-N-methylstylopine (cpd03678) in ModelSEED biochemistry

formula C20H20NO4, charge 1, mass 338.0; SMILES C[N@@+]12CCc3cc4c(cc3[C@@H]1Cc1ccc3c(c1C2)OCO3)OCO4; InChIKey GBUUKFRQPCPYPW-KKSFZXQISA-N

KEGG C06163; MetaCyc CPD-7846

Formed in:
- S-Adenosyl-L-methionine + Stylopine <=> S-Adenosyl-homocysteine + (S)-cis-N-methylstylopine (rxn03207, EC 2.1.1.122)
Consumed in:
- NADPH + O2 + (S)-cis-N-methylstylopine => H2O + NADP + Protopine (rxn03215, EC 1.14.13.37)
- O2 + (S)-cis-N-methylstylopine + Reduced flavin <=> H2O + 2 H+ + Protopine + Flavin (rxn41123)